# probable transcriptional regulator (PA3269)

Organism: Pseudomonas aeruginosa PAO1
Location: Cytoplasmic
General function: regulation of transcription, DNA-templated
Specific function: DNA binding, sequence-specific DNA binding transcription factor activity, sequence-specific DNA binding

## Gene Ontology
Function: DNA binding; sequence-specific DNA binding transcription factor activity; sequence-specific DNA binding
Process: regulation of transcription, DNA-templated